L-galactono-1,5-lactone = L-galactono-1,4-lactone
Rhea reaction RHEA:87083

Left side:
- L-galactono-1,5-lactone: CHEBI:182410; formula C6H10O6, charge 0; SMILES O=C1O[C@@H](CO)[C@@H](O)[C@@H](O)[C@@H]1O
Right side:
- L-galactono-1,4-lactone: CHEBI:17464; formula C6H10O6, charge 0; SMILES O=C1O[C@H]([C@@H](O)CO)[C@@H](O)[C@@H]1O
Reaction SMILES (left to right): O=C1O[C@@H](CO)[C@@H](O)[C@@H](O)[C@@H]1O>>[H][C@]1([C@@H](O)CO)OC(=O)[C@@H](O)[C@@H]1O
Status: approved, chemically balanced.
Cross-references: MetaCyc RXN-15925
Comment: This reaction can occur spontaneously. RHEA:87083 part of RHEA:31559

Literature: PMID:24963813
